Epithelial–Mesenchymal Transition-Mediated Tumor Therapeutic Resistance
Epithelial–Mesenchymal Transition-Mediated Tumor Therapeutic Resistance. Zhimin Xu, et al. Molecules. 2022 Aug;27(15):4750. PMC9331826, F3

Mechanism of EMT-mediated targeting and immunotherapy resistance: Tumor-associated genes can induce EMT-mediated tumor cell targeting and immunotherapy resistance. LINC00460 can competitively inhibit the expression of Mir-149-5p and induce EMT by regulating the expression of IL-6, thus mediating gefitinib resistance. Mir-625-3p inhibited the expression of target gene AXL and activated the TGF-β/Smad signaling pathway to induce EMT. Mir-141-3p can inhibit the expression of target gene EGFR and induce EMT, thus mediating the resistance of gefitinib and cetuximab. Tumor-associated proteins (Oct4, Nanog, and TGF-β1) can induce EMT through related signaling pathways (Wnt/β-catenin and ITGβ3) and mediate gefitinib resistance. Tumor-associated proteins (TNF-α, TGF-β1, and DCLK1) can induce EMT through related signaling pathways (NF-κB and YAP), thereby mediating immunotherapy resistance.

Candidate Homo sapiens genes, from OCR of the figure and alias matching: LINC00460, NANOG, CTNNB1, AXL, EGFR, DCLK1
Candidate Mus musculus genes, from OCR of the figure and alias matching: Nanog, Ctnnb1, Axl, Egfr, Dclk1
